Succinyl-CoA + Acetoacetic acid = Succinic acid + Acetoacetyl-CoA ( Valine,Leucine and Isoleucine degradation )
Source: INOH, through Pathway Commons. Organism: Homo sapiens.
Pathway Commons derived these pairs by rule from the database's reactions. Any PMIDs belong to those reactions, and may not test the pair. Where INOH names a whole class, such as kinases, every member is listed, tested or not.

Relations between its molecules:
Each of Acetoacetic acid, acetoacetyl-CoA, succinyl-CoA, succinic acid is consumed under control of OXCT1.
Each of Acetoacetic acid, succinyl-CoA is used to produce acetoacetyl-CoA, succinic acid.
Each of acetoacetyl-CoA, succinic acid is used to produce Acetoacetic acid, succinyl-CoA.
OXCT1 controls production of Acetoacetic acid, acetoacetyl-CoA, succinic acid, succinyl-CoA.
Acetoacetic acid reacts with succinyl-CoA.
acetoacetyl-CoA reacts with succinic acid.

Genes (1): OXCT1
Small molecules (4): Acetoacetic acid; acetoacetyl-CoA; succinic acid; succinyl-CoA